Pathway figure: Cardioprotective mechanisms of T3
Paper: New Insights into Mechanisms of Cardioprotection Mediated by Thyroid Hormones. G. Nicolini, et al. J Thyroid Res. 2013;2013:264387. PMC3608184, F1
Automatic matches of the figure's words to Homo sapiens gene names (unchecked): TRA, MMP1, MTOR, HIF1A

Caption: Schematic representation of cardioprotective mechanisms of T3. Coloured details refer to emerging findings, and established mechanisms are depicted in gray scale. Top left: antifibrotic effect on CF. T3 binding to TRβ/α represses AP-1 activity resulting in MMP1 downregulation. Moreover T3 inhibits collagen synthesis through the classical genomic pathway mediated by TRβ1. The upregulation of the antifibrotic miRNA-29 by T3 opens a new window of investigation. Bottom left: proangiogenic and vasorelaxing effects of T3 on VS. T3 stimulates EC proliferation through the interaction with a plasma membrane integrin receptor. Signal transduction is mediated by activation of ERK1/2 and results in downstream transcription of proangiogenic genes such as VEGF and bFGF. The interaction of T3 with cytoplasmic TRβ1 activates PI3K/AKT. The signal cascade leads to stimulation of Hif1-α with consequent increase of EC proliferation and vessel collateraization. In smooth muscle cells T3-mediated reduction of vascular tone is achieved by stimulation NOS activity and by the recently reported upregulation of K+ch. Top right: antiapoptotic and antinecrotic effects on CM. Classical genomic action of T3 increases PGC1-α expression which in turn up-regulates mtTFA; the resulting increase of mitochondrial biogenesis and function improves cell viability. As recently reported, T3 might limit mitochondrial-mediated apoptosis and necrosis by reducing mitochondrial matrix calcium overload and by favouring the opening of the cardioprotective mitoK-ATP channel. Upregulation of the antiapoptotic miRNA-30a pathway by T3 represents an emerging finding that encourages future researches. Right bottom: inhibition of CM pathological hypertrophy. Through the classical genomic mechanism, T3 regulates the expression of several genes critically involved in contractile function such as α/β-MHC, SERCA2, Na/K-ATPase, PLB, and Na/Ca exchanger. Another way of T3-mediated upregulation of protein expression requires the activation of the PI3K/AKT/mTOR axes. Histone modifications of MHC gene have been involved in T3-mediated regulation of MHC isoform composition. T3 can also affect myocardial MHC expression through regulation of a family of miRNAs (miRNA-208a, miRNA-208b, and miRNA-499) encoded by MHC genes.
